Candidate Homo sapiens genes, from OCR of the figure and alias matching: TRIM69, TICAM1, BECN1, PIK3C3, EIF2AK4, IL1B

Caption: Pseudomonas aeruginosa subverts autophagy in cystic fibrosis. P. aeruginosa invades phagocytic and epithelial cells, which modulates the autophagic pathway to survive. Cell infection induces NLRP3 inflammasome activation to release IL-1b. Caspase-1 activation also mediates TRIF degradation to decrease the inflammatory response. The Type III Secretion System (T3SS) releases ExoS, a toxin with ADP ribosylation activity that decreases the Vsp34 activation to produce phosphatidylinositol (3,4,5) trisphosphate (PIP3). The release of pyocyanin promotes autophagy through the EIF2AK4/GCN2 (eukaryotic translation initiation factor 2 a kinase 4)–EIF2S2/eIF2α (eukaryotic translation initiation factor 2 subunit α)–ATF4 (activating transcription factor 4) pathway. Red arrows indicate decreased autophagy, and black arrows indicate increased autophagy. Created with BioRender.com.
Paper: Bacterial Subversion of Autophagy in Cystic Fibrosis. Verónica Roxana Flores-Vega, et al. Front Cell Infect Microbiol. 2021;11:760922. PMC8531276, F2
Pathway figure: Bacterial Subversion of Autophagy in Cystic Fibrosis
